SOAT2 (sterol O-acyltransferase 2)
Signalling relations curated in SPIKE. Organism: Homo sapiens.

Upstream: HNF1B regulates (effect not stated) SOAT2 by transcription regulation [Pramfalk 2005, PMID 15961790]